Ortholog: succinylglutamic semialdehyde dehydrogenase
KEGG ortholog K06447
Symbol: astD
EC: 1.2.1.71

[Reactions catalysed]
* N-Succinyl-L-glutamate 5-semialdehyde + NAD+ + H2O <=> N-Succinyl-L-glutamate + NADH + H+ (R05049)

[Pathways]
* Arginine and proline metabolism (map00330)
* Metabolic pathways (map01100)

[Modules]
* Arginine succinyltransferase pathway, arginine => glutamate (M00879)

[Functional classification]
* Enzymes > 1. Oxidoreductases > 1.2  Acting on the aldehyde or oxo group of donors > 1.2.1  With NAD+ or NADP+ as acceptor > 1.2.1.71  succinylglutamate-semialdehyde dehydrogenase

[Genes in model organisms]
* Escherichia coli K-12 MG1655: astD
* Pseudomonas aeruginosa PAO1: aruD

[Cross-references]
* COG: COG1012
* GO: 0043824

[References]
* Itoh Y. Cloning and characterization of the aru genes encoding enzymes of the catabolic arginine succinyltransferase pathway in Pseudomonas aeruginosa. J Bacteriol 179:7280-90 (1997) PMID:9393691
* Schneider BL et al. Arginine catabolism and the arginine succinyltransferase pathway in Escherichia coli. J Bacteriol 180:4278-86 (1998) PMID:9696779
